MNXR168411: reaction in the MetaNetX namespace

Reaction: 1-hexadecanoyl-2-(9Z,12Z-octadecadienoyl)-sn-glycero-3-phosphocholine + 1-hexadecanoyl-sn-glycero-3-phospho-(1'-sn-glycerol) = 1-hexadecanoyl-sn-glycero-3-phosphocholine + 1-hexadecanoyl-2-(9Z,12Z-octadecadienoyl)-sn-glycero-3-phospho-(1'-sn-glycerol)
Mass and charge balanced.
Compounds:
- 1-hexadecanoyl-2-(9Z,12Z-octadecadienoyl)-sn-glycero-3-phosphocholine (MNXM1107143; chebi:73002), C42H80NO8P, charge 0, SMILES CCCCC/C=C\C/C=C\CCCCCCCC(=O)O[C@H](COC(=O)CCCCCCCCCCCCCCC)COP(=O)([O-])OCC[N+](C)(C)C
- 1-hexadecanoyl-sn-glycero-3-phospho-(1'-sn-glycerol) (MNXM6605; chebi:75158), C22H44O9P, charge -1, SMILES CCCCCCCCCCCCCCCC(=O)OC[C@@H](O)COP(=O)([O-])OC[C@@H](O)CO
- 1-hexadecanoyl-sn-glycero-3-phosphocholine (MNXM1107742; chebi:72998), C24H50NO7P, charge 0, SMILES CCCCCCCCCCCCCCCC(=O)OC[C@@H](O)COP(=O)([O-])OCC[N+](C)(C)C
- 1-hexadecanoyl-2-(9Z,12Z-octadecadienoyl)-sn-glycero-3-phospho-(1'-sn-glycerol) (MNXM73664; chebi:72840), C40H74O10P, charge -1, SMILES CCCCC/C=C\C/C=C\CCCCCCCC(=O)O[C@H](COC(=O)CCCCCCCCCCCCCCC)COP(=O)([O-])OC[C@@H](O)CO

The same reaction in each source database:
- Rhea 43828: 1-hexadecanoyl-2-(9Z,12Z-octadecadienoyl)-sn-glycero-3-phospho-(1'-sn-glycerol) + 1-hexadecanoyl-sn-glycero-3-phosphocholine = 1-hexadecanoyl-sn-glycero-3-phospho-(1'-sn-glycerol) + 1-hexadecanoyl-2-(9Z,12Z-octadecadienoyl)-sn-glycero-3-phosphocholine
